POLR3A
Type: protein
Organism: Homo sapiens
Identifier: O14802
Protein name: DNA-directed RNA polymerase III subunit RPC1

Curated causal relations that act on it:
1. Cytosolic DNA (stimulus) up-regulates POLR3A.
  Evidence (PMID 19631370; Homo sapiens, HEK-293 cell): These results suggest that RNA Pol-III is a cytosolic DNA sensor involved in innate immune responses. Here we show that the cytosolic poly(dA-dT) DNA is converted into 5′-ppp RNA to induce IFN-β through the RIG-I pathway. Biochemical purification led to the identification of DNA-dependent RNA polymerase III (Pol-III) as the enzyme responsible for synthesizing 5′-ppp RNA from the poly(dA-dT) template. Inhibition of RNA Pol-III prevents IFN-β induction by transfection of DNA or infection with DNA viruses.